O-antigen biosynthesis alpha-1,3-mannosyltransferase
KEGG ortholog K12994
Symbol: wbdB, mtfB
EC: 2.4.1.349, 2.4.1.-

Functional classification
* KEGG Orthology (KO) > Brite Hierarchies > Protein families: metabolism > Lipopolysaccharide biosynthesis proteins
* Enzymes > 2. Transferases > 2.4  Glycosyltransferases > 2.4.1  Hexosyltransferases > 2.4.1.349  mannosyl-N-acetyl-alpha-D-glucosaminyl-diphospho-ditrans,octacis-undecaprenol 3-alpha-mannosyltransferase
* Lipopolysaccharide biosynthesis proteins > O-antigen repeat unit

Cross-references
* COG: COG0438
* CAZy: GT4

References
* Kido N et al. Expression of the O9 polysaccharide of Escherichia coli: sequencing of the E. coli O9 rfb gene cluster, characterization of mannosyl transferases, and evidence for an ATP-binding cassette transport system. J Bacteriol 177:2178-87 (1995) PMID:7536735
* Rocchetta HL et al. Three rhamnosyltransferases responsible for assembly of the A-band D-rhamnan polysaccharide in Pseudomonas aeruginosa: a fourth transferase, WbpL, is required for the initiation of both A-band and B-band lipopolysaccharide synthesis. Mol Microbiol 28:1103-19 (1998) PMID:9680202
